Complex: CCNC-CDK8-MED1-MED6-MED7 complex
Species: Homo sapiens
Database: CORUM
Functions: regulation of DNA-templated transcription; regulation of RNA biosynthetic process
Purification: coimmunoprecipitation
Reference: PMID 15808511

Subunits (5):
- MED7 (mediator complex subunit 7): Mediator of RNA polymerase II transcription subunit 7
- CCNC (cyclin C): Cyclin-C
- CDK8 (cyclin dependent kinase 8): Cyclin-dependent kinase 8
- MED1 (mediator complex subunit 1): Mediator of RNA polymerase II transcription subunit 1
- MED6 (mediator complex subunit 6): Mediator of RNA polymerase II transcription subunit 6
